Organism: Xylella fastidiosa (strain 9a5c)

Sub-pathway: L-threonine from L-aspartate
Step 4 of 5: Homoserine kinase, gene thrB (XF_2224), UniProt Q9PBC0, EC 2.7.1.39
  L-homoserine + ATP = O-phospho-L-homoserine + ADP + H(+) [RHEA:13985]
  Location: Cytoplasm
  Evidence for the pathway: by sequence model

Pathway: L-threonine biosynthesis (amino-acid biosynthesis) in Xylella fastidiosa (strain 9a5c).
